Type: protein
Organism: Homo sapiens

Targets:
1. [this protein] up-regulates the activity of AKT (protein family) (indirect). PMID 16266983
2. [this protein] up-regulates the activity of AKT1 (indirect). PMID 16266983
3. [this protein] up-regulates the activity of ERK1/2 (protein family) (indirect). PMID 30552988, PMID 14981546
4. [this protein] up-regulates the activity of Glycolysis (phenotype) (indirect). PMID 28194038
5. [this protein] up-regulates the activity of HK2 (indirect). PMID 28194038
6. [this protein] up-regulates the activity of Hexokinase (protein family) (indirect). PMID 28194038
7. [this protein] increases the expression of MYC (indirect). PMID 25280219
8. [this protein] up-regulates the activity of PI3K (complex) (indirect). PMID 23246379
9. [this protein] up-regulates the activity of PIK3R1 (indirect). PMID 23246379
10. [this protein] up-regulates the activity of RAC1 (indirect). PMID 18192505
11. [this protein] up-regulates the activity of RUNX1 (indirect). PMID 28213513
12. [this protein] up-regulates Skeletal_muscle_differentiation (phenotype) (indirect). PMID 23704355
13. [this protein] down-regulates the activity of FOXO3 (indirect). PMID 14981546
14. [this protein] down-regulates the activity of PTPRJ (indirect). PMID 22438257
15. [this protein] down-regulates the activity of ZBTB16 (indirect). PMID 14982881
16. [this protein] up-regulates the activity of GRB10 by binding. PMID 23246379
17. [this protein] up-regulates the activity of GRB2 by binding. PMID 10080542
18. [this protein] up-regulates the activity of PTPN11 by binding; regulator modified by phosphorylation:Tyr599. PMID 16684964
19. [this protein] up-regulates the activity of ACAT1 by phosphorylation at Tyr407. PMID 34289383
20. [this protein] up-regulates the activity of AKT (protein family) by phosphorylation. PMID 14981546
21. [this protein] up-regulates the activity of CTNNB1 by phosphorylation. PMID 17851558
22. [this protein] up-regulates [this protein] by phosphorylation at Tyr591, Tyr597, Tyr599, Tyr589. PMID 11971190
23. [this protein] up-regulates the activity of [this protein] by phosphorylation at Tyr591, Tyr969, Tyr589, Tyr842. PMID 16627759, PMID 31395582
24. [this protein] up-regulates the activity of IDH1 by phosphorylation at Tyr391, Tyr42. PMID 34289383
25. [this protein] up-regulates the activity of SHC1 by phosphorylation at Tyr349, Tyr427, Tyr350. PMID 10482988, PMID 15769897
26. [this protein] up-regulates the activity of STAT5A by phosphorylation at Tyr694. PMID 12796379, PMID 17356133
27. [this protein] down-regulates the activity of CDKN1B by phosphorylation at Tyr88. PMID 28522571
28. [this protein] down-regulates the activity of IDH2 by phosphorylation at Tyr107. PMID 34289383
29. [this protein] down-regulates the activity of SIRT3 by phosphorylation at Tyr226. PMID 34289383
30. [this protein] acts, with unknown effect, on [this protein] by phosphorylation at Tyr726, Tyr969, Tyr955, Tyr842. PMID 16627759, PMID 28271164
31. [this protein] stabilizes SIRT1 by post transcriptional regulation (indirect). PMID 26049753
32. [this protein] down-regulates the activity of NCOR2 by relocalization (indirect). PMID 14982881
33. [this protein] increases the expression of BCL2L1 by transcriptional regulation (indirect). PMID 15626738
34. [this protein] increases the expression of CDKN1A by transcriptional regulation (indirect). PMID 15003515
35. [this protein] increases the expression of CISH by transcriptional regulation (indirect). PMID 15769897
36. [this protein] increases the expression of FZD4 by transcriptional regulation (indirect). PMID 15650056
37. [this protein] increases the expression of ID1 by transcriptional regulation (indirect). PMID 18559972
38. [this protein] increases the expression of PARP1 by transcriptional regulation (indirect). PMID 21228325
39. [this protein] increases the expression of PIM1 by transcriptional regulation (indirect). PMID 15498859
40. [this protein] increases the expression of PIM2 by transcriptional regulation (indirect). PMID 15769897
41. [this protein] increases the expression of RAD51 by transcriptional regulation (indirect). PMID 15626738
42. [this protein] increases the expression of SOCS2 by transcriptional regulation (indirect). PMID 12468433
43. [this protein] increases the expression of SOCS3 by transcriptional regulation (indirect). PMID 12468433
44. [this protein] increases the expression of USP22 by transcriptional regulation (indirect). PMID 26049753
45. [this protein] increases the expression of XRCC5 by transcriptional regulation (indirect). PMID 21228325
46. [this protein] increases the expression of miR-155 (microRNA) by transcriptional regulation. PMID 25477897
47. [this protein] represses the expression of BCL2L11 by transcriptional regulation (indirect). PMID 14981546
48. [this protein] represses the expression of CDKN1B by transcriptional regulation (indirect). PMID 14981546
49. [this protein] represses the expression of CEBPA by transcriptional regulation (indirect). PMID 16146838, PMID 14592841
50. [this protein] represses the expression of CEBPB by transcriptional regulation (indirect). PMID 16146838
51. [this protein] represses the expression of PTPN6 by transcriptional regulation (indirect). PMID 15574429
52. [this protein] down-regulates the quantity of PTPN6 by transcriptional regulation (indirect). PMID 15574429
53. [this protein] represses the expression of SPI1 by transcriptional regulation (indirect). PMID 14592841, PMID 16146838

Regulator: FLT3
Identifier: P36888
Protein name: Receptor-type tyrosine-protein kinase FLT3